MNXR150475: 2,4-dihydroxy-1,4-benzoxazin-3-one-glucoside dioxygenase

Reaction: 2-oxoglutarate + DIBOA beta-D-glucoside + O2 = CO2 + succinate + TRIBOA beta-D-glucoside + H2O
Not balanced or not checked.
Compounds:
- 2-oxoglutarate (MNXM1368744; chebi:16810), C5H4O5, charge -2, SMILES O=C([O-])CCC(=O)C(=O)[O-]
- DIBOA beta-D-glucoside (MNXM730511; chebi:63670), C14H17NO9, charge 0, SMILES O=C1[C@@H](O[C@@H]2O[C@H](CO)[C@@H](O)[C@H](O)[C@H]2O)OC2=C(C=CC=C2)N1O
- O2 (MNXM735438; chebi:15379), O2, charge 0, SMILES O=O
- CO2 (MNXM13; chebi:16526), CO2, charge 0, SMILES O=C=O
- succinate (MNXM25; chebi:30031), C4H4O4, charge -2, SMILES O=C([O-])CCC(=O)[O-]
- TRIBOA beta-D-glucoside (MNXM730523; chebi:63671), C14H17NO10, charge 0, SMILES O=C1[C@@H](O[C@@H]2O[C@H](CO)[C@@H](O)[C@H](O)[C@H]2O)OC2=C(C=CC(O)=C2)N1O
- H2O (WATER; mnx:WATER), H2O, charge 0, SMILES [H]O[H]
EC numbers: 1.14.11.59 (2,4-dihydroxy-1,4-benzoxazin-3-one-glucoside dioxygenase)

The same reaction in each source database:
- SABIO-RK 14101: O2 + 2-Oxoglutarate + DIBOA glucoside = H2O + CO2 + Succinate + TRIBOA glucoside
